Casimiroedine
KEGG compound C10577

Properties
- Formula: C21H27N3O6
- Exact mass: 417.19
- Mol weight: 417.4556

Modules
- Podophyllotoxin biosynthesis, coniferyl alcohol => podophyllotoxin (M00902)

Cross-references
- CAS: 5853-02-1
- PubChem: 12760
- ChEBI: 3451
- KNApSAcK: C00002321
- 3DMET: B03971
- NIKKAJI: J8.298H
